Maltoheptaose (cpd15494) in ModelSEED biochemistry

formula C42H72O36, charge 0, mass 1152.0

BiGG malthp

Formed in:
- Maltose + Maltohexaose <=> D-Glucose + Maltoheptaose (rxn08129, EC 2.4.1.25)
- H2O [inside] + ATP [inside] + Maltoheptaose [outside] => ADP [inside] + Phosphate [inside] + H+ [inside] + Maltoheptaose [inside] (rxn10833, EC 3.6.3.18)
Consumed in:
- H2O + Maltoheptaose <=> D-Glucose + Maltohexaose (rxn08936)
- Phosphate + Maltoheptaose <=> Glucose-1-phosphate + Maltohexaose (rxn08943)
- Maltoheptaose <=> maltooligosyltrehalose (rxn10815)